Receptor: LPL
Organism: Homo sapiens
Protein name: Lipoprotein lipase

Ligands in cell-cell communication lists:
ANGPTL3 (Angiopoietin-related protein 3): listed by NicheNet v2
ANGPTL4 (Angiopoietin-related protein 4): listed by NicheNet v2
APOA5 (Apolipoprotein A-V): listed by NicheNet v2
APOC2 (Apolipoprotein C-II): listed by NicheNet v2